Acetyl-CoA (cpd00022) in ModelSEED biochemistry (part 1 of 3)

formula C23H34N7O17P3S, charge -4, mass 806.0; SMILES CC(=O)SCCNC(=O)CCNC(=O)[C@H](O)C(C)(C)COP(=O)([O-])OP(=O)([O-])OC[C@H]1O[C@@H](n2cnc3c(N)ncnc32)[C@H](O)[C@@H]1OP(=O)([O-])[O-]; InChIKey ZSLZBFCDCINBPY-ZSJPKINUSA-J

Synonyms: 3'-phosphonatoadenosine 5'-(3-{(3R)-4-[(3-{[2-(acetylsulfanyl)ethyl]amino}-3-oxopropyl)amino]-3-hydroxy-2,2-dimethyl-4-oxobutyl} diphosphate); AcCoA(4-); Acetyl coenzyme A; ac-S-CoA; ac-CoA; acetyl coenzyme-A; acetyl-S-CoA; acetyl-CoA tetraanion

KEGG C00024; MetaCyc ACETYL-COA; ChEBI 57288; BiGG accoa

Formed in:
- NAD + CoA + Pyruvate <=> NADH + CO2 + Acetyl-CoA (rxn00154, EC 1.2.1.-, 1.2.1.M10)
- NADP + CoA + Pyruvate <=> NADPH + CO2 + Acetyl-CoA (rxn00155, EC 1.2.1.51)
- O2 + CoA + Pyruvate + H+ => CO2 + Acetyl-CoA + H2O2 (rxn00156, EC 1.2.3.6)
- NAD + CoA + Acetaldehyde <=> NADH + Acetyl-CoA + H+ (rxn00171, EC 1.2.1.10)
- ATP + CoA + Acetate <=> ADP + Phosphate + Acetyl-CoA (rxn00172, EC 6.2.1.13)
- H+ + Malonyl-CoA => CO2 + Acetyl-CoA (rxn00174, EC 4.1.1.9)
- ATP + CoA + Acetate <=> PPi + AMP + Acetyl-CoA (rxn00175, EC 6.2.1.1)
- CoA + Acetyl adenylate => AMP + Acetyl-CoA + H+ (rxn00176, EC 6.2.1.1)
- L-Citramalyl-CoA <=> Pyruvate + Acetyl-CoA (rxn00177, EC 4.1.3.24, 4.1.3.25)
- CoA + H+ + Homocitrate <=> H2O + Acetyl-CoA + 2-Oxoglutarate (rxn00202, EC 2.3.3.14, 4.1.3.21)
- CoA + H+ + Citrate <=> H2O + Acetyl-CoA + Oxaloacetate (rxn00256, EC 2.3.3.1, 2.3.3.16)
- ATP + CoA + Citrate <=> ADP + Phosphate + Acetyl-CoA + Oxaloacetate (rxn00257, EC 2.3.3.8)
- Pyruvate + Malonyl-CoA <=> Acetyl-CoA + Oxaloacetate (rxn00258, EC 2.1.3.1)
- (3S)-Citryl-CoA <=> Acetyl-CoA + Oxaloacetate (rxn00259, EC 4.1.3.34)
- CoA + H+ + L-Malate <=> H2O + Acetyl-CoA + Glyoxalate (rxn00330, EC 2.3.3.9, 4.1.3.2)
- Malyl-CoA <=> Acetyl-CoA + Glyoxalate (rxn00331, EC 4.1.3.24)
- NAD + CoA + 3-Oxopropanoate <=> NADH + CO2 + Acetyl-CoA (rxn00501, EC 1.2.1.18, 1.2.1.27)
- NADP + CoA + 3-Oxopropanoate <=> NADPH + CO2 + Acetyl-CoA (rxn00502, EC 1.2.1.18)
- CoA + H+ + (R)-2-Ethylmalate <=> H2O + Acetyl-CoA + 2-Oxobutyrate (rxn00739, EC 2.3.3.6)
- Acetate + Butyryl-CoA <=> Acetyl-CoA + Butyrate (rxn00875, EC 2.8.3.8)
- CoA + H+ + 2-Isopropylmalate <=> H2O + Acetyl-CoA + 3-Methyl-2-oxobutanoate (rxn00902, EC 2.3.3.13, 4.1.3.12)
- Acetate + Acetoacetyl-CoA <=> Acetyl-CoA + Acetoacetate (rxn00990, EC 2.8.3.-, 2.8.3.8)
- HMG-CoA <=> Acetyl-CoA + Acetoacetate (rxn00991, EC 4.1.3.4)
- CoA + Thioacetate => Acetyl-CoA + H2S (rxn01349, EC 2.3.1.10)
- (1-Hydroxycyclohexan-1-yl)acetyl-CoA <=> Acetyl-CoA + Cyclohexanone (rxn01599, EC 4.1.3.35)
- CoA + 2-Oxoglutarate + H+ + dTDP-4-acetamido-4,6-dideoxy-D-glucose <=> Acetyl-CoA + L-Glutamate + dTDP-4-oxo-6-deoxy-D-glucose (rxn01998, EC 2.6.1.33)
- CoA + Cephalosporin C <=> Acetyl-CoA + Deacetylcephalosporin C (rxn02198, EC 2.3.1.175)
- NAD + CoA + Ethylene oxide <=> NADH + Acetyl-CoA + H+ (rxn03653, EC 1.1.1.-)
- CoA + Benzoyl acetyl-CoA <=> Acetyl-CoA + Benzoyl-CoA (rxn03796, EC 2.3.1.-, 2.3.1.16)
- Acetate + Lactoyl-CoA <=> Acetyl-CoA + L-Lactate (rxn03798, EC 2.8.3.1)
- 2 H2O + ATP + NAD + CoA + FAD + Melilotate <=> NADH + PPi + AMP + Acetyl-CoA + 2 H+ + SALC + FADH2 (rxn03826)
- CoA + 3-Ketopimelyl-CoA <=> Acetyl-CoA + Glutaryl-CoA (rxn03866, EC 2.3.1.-)
- 4-Hydroxy-3-methoxyphenyl-beta-hydroxypropionyl-CoA <=> Acetyl-CoA + Vanillin (rxn04025, EC 4.1.2.41)
- Dihydromonacolin L => 11 NADPH + S-Adenosyl-L-methionine + Acetyl-CoA + 10 H+ + 8 Malonyl-CoA (rxn05017, EC 2.3.1.161)
- 4 CoA + 3 CO2 + 6-Methylsalicylate => NADPH + Acetyl-CoA + H+ + 3 Malonyl-CoA (rxn05019, EC 2.3.1.165)
- Acetate + H+ + Acyl-CoA <=> Acetyl-CoA + Alkanate (rxn05833, EC 2.8.3.8)
- ATP + NAD + CoA + FAD + Melilotate => NADH + PPi + AMP + Acetyl-CoA + H+ + SALC + FADH2 (rxn06930)
- CoA => Acetyl-CoA (rxn07090, EC 2.3.1.78, 2.3.1.79)
- CoA + 3-Hydroxy-5-oxohexanoyl-CoA <=> Acetyl-CoA + (S)-3-Hydroxybutyryl-CoA (rxn07624, EC 2.3.1.-)
- CoA + 7-Methyl-3-oxo-6-octenoyl-CoA <=> Acetyl-CoA + 5-Methylhex-4-enoyl-CoA (rxn07880, EC 2.3.1.-, 2.3.1.16)
- CoA + 5-Methyl-3-oxo-4-hexenoyl-CoA <=> Acetyl-CoA + Dimethylacryloyl-CoA (rxn07884, EC 2.3.1.-, 2.3.1.16)
- CoA + 3-Oxostearoyl-CoA <=> Acetyl-CoA + Palmitoyl-CoA (rxn08767, EC 2.3.1.16)
- 3 H2O + 3 NAD + 3 O2 + 3 CoA + Octanoyl-CoA => 3 NADH + 4 Acetyl-CoA + 3 H2O2 + 3 H+ (rxn09462)
- 3 H2O + 3 NAD + 3 O2 + 3 CoA + Lignoceroyl-CoA => 3 NADH + 3 Acetyl-CoA + 3 H2O2 + 3 H+ + strcoa (rxn09463)
- 8 H2O + 8 NAD + 6 O2 + 8 CoA + Octadecynoyl-CoA <=> 8 NADH + 9 Acetyl-CoA + 6 H2O2 + 9 H+ (rxn09464)
- 8 H2O + 8 NAD + NADPH + 7 O2 + 8 CoA + Octadecynoyl-CoA <=> 8 NADH + NADP + 9 Acetyl-CoA + 7 H2O2 + 8 H+ (rxn09465)
- 8 H2O + 8 NAD + 2 NADPH + 8 O2 + 8 CoA + Octadecynoyl-CoA <=> 8 NADH + 2 NADP + 9 Acetyl-CoA + 8 H2O2 + 7 H+ (rxn09466)
- 8 H2O + 8 NAD + 7 O2 + 8 CoA + Octadecenoyl-CoA <=> 8 NADH + 9 Acetyl-CoA + 7 H2O2 + 9 H+ (rxn09467)
- 8 H2O + 8 NAD + NADPH + 8 O2 + 8 CoA + Octadecenoyl-CoA <=> 8 NADH + NADP + 9 Acetyl-CoA + 8 H2O2 + 8 H+ (rxn09468)
- 7 H2O + 7 NAD + 6 O2 + 7 CoA + Hexadecenoyl-CoA <=> 7 NADH + 8 Acetyl-CoA + 6 H2O2 + 8 H+ (rxn09469)
- 7 H2O + 7 NAD + NADPH + 7 O2 + 7 CoA + Hexadecenoyl-CoA <=> 7 NADH + NADP + 8 Acetyl-CoA + 7 H2O2 + 7 H+ (rxn09470)
- 6 H2O + 6 NAD + 5 O2 + 6 CoA + Tetradecenoyl-CoA <=> 6 NADH + 7 Acetyl-CoA + 5 H2O2 + 7 H+ (rxn09471)
- 6 H2O + 6 NAD + NADPH + 6 O2 + 6 CoA + Tetradecenoyl-CoA <=> 6 NADH + NADP + 7 Acetyl-CoA + 6 H2O2 + 6 H+ (rxn09472)
- CoA + 3-Oxohexacosyl-CoA <=> Acetyl-CoA + H+ + Lignoceroyl-CoA (rxn09480)
- NAD + CoA + ACTN <=> NADH + Acetyl-CoA + H+ + Acetaldehyde (rxn09953, EC 2.3.1.190)
- 6 H2O + ATP + 6 NAD + 7 CoA + 6 FAD + Myristic acid <=> 6 NADH + PPi + AMP + 7 Acetyl-CoA + 6 H+ + 6 FADH2 (rxn10105)
- CoA + Pyruvate + 2 ferredoxin (oxidized) 2[4Fe-4S] <=> CO2 + Acetyl-CoA + H+ + 2 ferredoxin (reduced) 2[4Fe-4S] (rxn10588)
- 8 H2O + ATP + 8 NAD + 9 CoA + 7 FAD + octadecenoate <=> 8 NADH + PPi + AMP + 9 Acetyl-CoA + 8 H+ + 7 FADH2 (rxn10643)
- 7 H2O + ATP + 7 NAD + 8 CoA + 6 FAD + hexadecenoate <=> 7 NADH + PPi + AMP + 8 Acetyl-CoA + 7 H+ + 6 FADH2 (rxn10663)
- CoA + Pyruvate + FMN + H+ <=> CO2 + Acetyl-CoA + FMNH2 (rxn10951, EC 1.2.7.1)
- CoA + a beta-ketoacyl-CoA(n) <=> Acetyl-CoA + an acyl-CoA(n-2) (rxn11041)
- ATP + 7 NAD + 7 CoA + 7 FAD + myristic <=> 7 NADH + PPi + AMP + 7 Acetyl-CoA + 7 H+ + 7 FADH2 (rxn11302)
- ATP + 8 NAD + 8 CoA + 8 FAD + Palmitate => 8 NADH + PPi + AMP + 8 Acetyl-CoA + 8 H+ + 8 FADH2 (rxn11305)
- ATP + 9 NAD + 9 CoA + 9 FAD + ocdca => 9 NADH + PPi + AMP + 9 Acetyl-CoA + 9 H+ + 9 FADH2 (rxn11308)
- 3,4-dihydroxyphenyl-beta-hydroxypropionyl-coa <=> Acetyl-CoA + Protocatechuatealdehyde (rxn12240)
- 4-hydroxyphenyl-beta-hydroxypropionyl-coa <=> Acetyl-CoA + H+ + p-Hydroxybenzaldehyde (rxn12248)
- CoA + 9-carboxy-3-oxononanoyl-coa <=> Acetyl-CoA + 7-carboxyheptanoyl-coa (rxn12252)
- CoA + 4-carboxy-3-oxobutanoyl-coa <=> Acetyl-CoA + Malonyl-CoA (rxn12257)
- CoA + 7-carboxy-3-oxoheptanoyl-coa <=> Acetyl-CoA + Adipyl-CoA (rxn12260)
- CoA + cis-3-oxotetradec-4-enoyl-coa <=> Acetyl-CoA + (3Z)-Dodecenoyl-CoA (rxn12269)
- CoA + cis-3-oxohexadec-7-enoyl-coa <=> Acetyl-CoA + cis-tetradec-4-enoyl-coa (rxn12274)
- CoA + cis-3-oxooctadec-9-enoyl-coa <=> Acetyl-CoA + cis-hexadec-7-enoyl-coa (rxn12280)
- CoA + 3-oxopentanoyl-coa <=> Acetyl-CoA + Propionyl-CoA (rxn12285)
- CoA + trans-3-oxohex-4-enoyl-coa <=> Acetyl-CoA + Crotonyl-CoA (rxn12291)
- H2O + Caffeoyl-CoA <=> Acetyl-CoA + Protocatechualdehyde (rxn12674)
- H2O + 4-Coumaroyl-CoA <=> Acetyl-CoA + p-Hydroxybenzaldehyde (rxn12676)
- H2O + Feruloyl-CoA <=> Acetyl-CoA + Vanillin (rxn12677, EC 4.1.2.41)
- 2 H2O + CoA + 1,2-Dihydroxy-1,2-dihydrophenylacetyl-CoA <=> Acetyl-CoA + H+ + (3S)-3-Hydroxyadipyl-CoA + H2 (rxn12772)
- CoA + 3-keto-C18-CoA <=> Acetyl-CoA + Palmitoyl-CoA (rxn13050)
- CoA + 3-keto-C16-CoA <=> Acetyl-CoA + Myristoyl-CoA (rxn13051)
- O2 + CoA + 3-keto-C14-CoA <=> H2O + Acetyl-CoA + Lauroyl-CoA (rxn13052)
- CoA + 3-keto-dodecanoyl-CoA <=> Acetyl-CoA + Decanoyl-CoA (rxn13053)
- CoA + 3-keto-decanoyl-CoA <=> Acetyl-CoA + Octanoyl-CoA (rxn13054)
- CoA + 3-keto-octanoyl-CoA <=> Acetyl-CoA + Hexanoyl-CoA (rxn13055)
- CoA + 3-keto-butanoyl-CoA <=> 2 Acetyl-CoA (rxn13056)
- H2O + NAD + CoA + 4-Coumaroyl-CoA <=> NADH + Acetyl-CoA + H+ + 4-hydroxybenoyl-CoA (rxn13207)
- Acetyl-CoA [inside] <=> Acetyl-CoA [outside] (rxn13213)
- 7 H2O + ATP + 7 NAD + 8 CoA + 7 FAD + heptadecanoate (C17:0) <=> 7 NADH + PPi + AMP + 7 Acetyl-CoA + 7 H+ + Propionyl-CoA + 7 FADH2 (rxn13472)
- 6 H2O + ATP + 6 NAD + 7 CoA + Myristic acid + 6 Ubiquinone-8 => 6 NADH + PPi + AMP + 7 Acetyl-CoA + 6 H+ + 6 Ubiquinol-8 (rxn13697)
- 7 H2O + ATP + 7 NAD + 8 CoA + Palmitate + 7 Ubiquinone-8 => 7 NADH + PPi + AMP + 8 Acetyl-CoA + 7 H+ + 7 Ubiquinol-8 (rxn13698)
- 8 H2O + ATP + 8 NAD + 9 CoA + ocdca + 8 Ubiquinone-8 => 8 NADH + PPi + AMP + 9 Acetyl-CoA + 8 H+ + 8 Ubiquinol-8 (rxn13699)
- CoA + L-Threonine <=> Acetyl-CoA + Glycine + H2 (rxn13847)
- H2O + NAD + CoA + 4-Coumaroyl-CoA <=> NADH + Acetyl-CoA + H+ + 4-Hydroxybenzoyl-CoA (rxn15780)
- CoA + CO2 + H+ + 2 e- + Methylcorrinoid <=> H2O + Acetyl-CoA + Corrinoid (rxn16164, EC 1.2.7.4, 1.2.99.2)
- NAD + CoA + (R)-Acetoin <=> NADH + Acetyl-CoA + H+ + Acetaldehyde (rxn16365, EC 2.3.1.190)
- CoA + 3-Oxo-5,6-dehydrosuberyl-CoA <=> Acetyl-CoA + 5-Carboxy-2-pentenoyl-CoA (rxn16680, EC 2.3.1.16)
- Acetate + Saturated-Fatty-Acyl-CoA <=> Acetyl-CoA + Fatty-Acids (rxn19023, EC 2.8.3.8)
- CoA + 2-amino-4-ketopentanoate <=> Acetyl-CoA + D-Alanine (rxn19080, EC 2.3.1.263)
- CoA + Pyruvate + Oxidized-flavodoxins <=> CO2 + Acetyl-CoA + H+ + Reduced-flavodoxins (rxn20639, EC 1.2.7.1, 1.2.99.-)
- CoA + Pyruvate + Oxidized-ferredoxins <=> CO2 + Acetyl-CoA + H+ + Reduced-ferredoxins (rxn20651, EC 1.2.7.1)
- CoA + OPC8-3-ketoacyl-CoA <=> Acetyl-CoA + OPC6-CoA (rxn21062, EC 2.3.1.16)
- CoA + OPC6-3-ketoacyl-CoA <=> Acetyl-CoA + OPC4-CoA (rxn21063, EC 2.3.1.16)
- CoA + OPC4-3-ketoacyl-CoA <=> Acetyl-CoA + jasmonoyl-CoA (rxn21064, EC 2.3.1.16)
- CoA + 3-(4-hydroxyphenyl)-3-keto-propanoyl-CoA <=> Acetyl-CoA + 4-Hydroxybenzoyl-CoA (rxn21573, EC 2.3.1.16)
- Hydroxycinnamoyl-CoA <=> Acetyl-CoA + Benzaldehyde (rxn21603)
- CoA + 3,22-dioxochol-4-en-24-oyl-CoA <=> Acetyl-CoA + 3-one-23,24-bisnorchol-4-en-22-yl-CoA (rxn23126, EC 2.3.1.16)
- H2O + 3-[(3aS,4S,5R,7aS)-5-hydroxy-7a-methyl-1-oxo-octahydro-1H-inden-4-yl]-3-oxopropanoyl-CoA => Acetyl-CoA + H+ + 3-[(3aS,4S,5R,7aS)-5-hydroxy-7a-methyl-1-oxo-octahydro-1H-indene-4-carboxylate (rxn23154, EC 3.1.2.-)
- H2O + 3 CoA + delta2,5-3,4,4-trimethylpimelyl-CoA <=> 3 Acetyl-CoA + H+ + Isobutyryl-CoA (rxn23344)
- (R)-citramalyl-CoA <=> Pyruvate + Acetyl-CoA (rxn23485, EC 4.1.3.-, 4.1.3.46)
- 3-(4-hydroxyphenyl)-3-hydroxy-propanoyl-CoA <=> Acetyl-CoA + p-Hydroxybenzaldehyde (rxn23641, EC 4.1.2.-)
- norsolorinate anthrone => Acetyl-CoA (rxn25601)
- CoA + 4-hydroxybenzoyl-acetyl-CoA <=> Acetyl-CoA + 4-Hydroxybenzoyl-CoA (rxn25874)
- CoA + 3-Oxopropanoate + NAD-P-OR-NOP <=> CO2 + Acetyl-CoA + NADH-P-OR-NOP (rxn25951, EC 1.2.1.18)
- 2 H2O + CoA + 2-[(1R,6S)-1,6-dihydroxycyclohexa-2,4-dien-1-yl]acetyl-coA => Acetyl-CoA + 3 H+ + (3S)-3-Hydroxyadipyl-CoA (rxn26003)
- CoA + CO + Methylated-corrinoid-Fe-S-Proteins <=> Acetyl-CoA + Co-E-Clth (rxn27672)
- CoA + 8 H+ + 3-keto-indole-3-butyryl-CoA <=> Acetyl-CoA + IAA-CoA (rxn28501, EC 2.3.1.-)
- 5 H2O + ATP + 5 NAD + 6 CoA + 5 FAD + ddca <=> 5 NADH + PPi + AMP + 6 Acetyl-CoA + 5 H+ + 5 FADH2 (rxn30478)
- 5 H2O + ATP + 5 NAD + 6 CoA + 5 FAD + Tridecanoate <=> 5 NADH + PPi + AMP + 5 Acetyl-CoA + 5 H+ + Propionyl-CoA + 5 FADH2 (rxn30479)
- CoA + Pyruvate + H+ + flavodoxin (oxidized) <=> CO2 + Acetyl-CoA + flavodoxin (reduced) (rxn30514)
- NAD [inside] + CoA [inside] + Pyruvate [outside] <=> NADH [inside] + CO2 [outside] + Acetyl-CoA [inside] (rxn30753)
- NAD + CoA + Ethylene oxide => NADH + ADP + Acetyl-CoA (rxn31700, EC 1.1.1.-)
- ATP [inside] + CoA [inside] + Acetate [inside] <=> PPi [inside] + AMP [outside] + Acetyl-CoA [inside] (rxn33879, EC 6.2.1.1)
- CoA [outside] + Acetyl-CoA [inside] <=> CoA [inside] + Acetyl-CoA [outside] (rxn34352)
- CoA + CO2 + H+ + Reducedferredoxin + Methylcorrinoid <=> H2O + Acetyl-CoA + Oxidizedferredoxin + Corrinoid (rxn39948)
- CoA + CO + 5-Methyltetrahydrofolate => Acetyl-CoA + H+ + Tetrahydrofolate (rxn40099)
- (3R)-Citramalyl-CoA <=> Pyruvate + Acetyl-CoA (rxn40417, EC 4.1.3.46)
- H2O + O2 + CoA + 2-trans,5-cis-tetradecadienoyl-CoA => Acetyl-CoA + H2O2 + (3Z)-Dodecenoyl-CoA (rxn41018)
- 2 H2O + 2 NAD + 2 O2 + 2 CoA + 9-cis, 11-trans-octadecadienoyl-CoA => 2 NADH + 2 Acetyl-CoA + 2 H2O2 + 2 H+ + 5-cis, 7-trans-tetradecadienoyl-CoA (rxn41168)
- Acetate + Saturated-Fatty-Acyl-CoA <=> Acetyl-CoA + CPD66-39 (rxn41232, EC 2.8.3.8)
- H2O + NAD + O2 + CoA + (3R)-hydroxy-undecanoyl-CoA => NADH + Acetyl-CoA + H2O2 + H+ + (3R)-hydroxy-nonanoyl-CoA (rxn41849)
- 2 H2O + 2 NAD + 2 O2 + 2 CoA + 10-cis-heptadecenoyl-CoA => 2 NADH + 2 Acetyl-CoA + 2 H2O2 + 2 H+ + 6-cis-tridecenoyl-CoA (rxn42252)
- CoA => Acetyl-CoA + Choline (rxn42256, EC 2.3.1.6)
- 2 H2O + 2 NAD + 2 O2 + 2 CoA + 10-trans-heptadecenoyl-CoA => 2 NADH + 2 Acetyl-CoA + 2 H2O2 + 2 H+ + 6-trans-tridecenoyl-CoA (rxn42747)
- 3-(3,4-dihydroxyphenyl)-3-hydroxypropanoate <=> Acetyl-CoA + Protocatechualdehyde (rxn42781)
- 2 H2O + 2 NAD + 2 O2 + 2 CoA + cis-octadec-9-enoyl-coa => 2 NADH + 2 Acetyl-CoA + 2 H2O2 + 2 H+ + (5Z)-tetradec-5-enoyl-CoA (rxn43277)
- CoA => 2 Acetyl-CoA (rxn43338)
- H2O + NAD + O2 + CoA + (3R)-hydroxy-nonanoyl-CoA => NADH + Acetyl-CoA + H2O2 + H+ + 3-hydroxy-heptanoyl-CoA (rxn43644)
- Acetate => Acetyl-CoA + Acetoacetate (rxn44633)
- 2 H2O + CoA + Acceptor + 2-[(1R,6S)-1,6-dihydroxycyclohexa-2,4-dien-1-yl]acetyl-coA <=> Acetyl-CoA + H+ + (3S)-3-Hydroxyadipyl-CoA + Donor-H2 (rxn44945)
- CoA + CO2 => Acetyl-CoA + H+ + Malonyl-CoA (rxn44981, EC 2.3.1.194)
- Acetate + Pentanoyl-CoA <=> Acetyl-CoA + Valerate (rxn45006)
- CoA + Pyruvate + 2 Oxidized-ferredoxins <=> CO2 + Acetyl-CoA + H+ + 2 Reduced-ferredoxins (rxn45876)
- H2O + NAD + O2 + CoA + 3-hydroxy-heptanoyl-CoA => NADH + Acetyl-CoA + H2O2 + H+ + CPD-15660 (rxn46007)
- CoA => Acetyl-CoA + Dihydrolipoamide (rxn46490)
- H2O + 3 CoA + H+ + Acceptor + delta2,5-3,4,4-trimethylpimelyl-CoA <=> 3 Acetyl-CoA + Isobutyryl-CoA + Donor-H2 (rxn46544)
- CoA + H+ => Acetyl-CoA + D-Glucosamine phosphate (rxn46643, EC 2.3.1.4)
- CoA => Acetyl-CoA + Carnitine (rxn46835)
- L-2-aminodecanoate => Acetyl-CoA + 4 Malonyl-CoA (rxn47985)
- 2-oxooctanoate => Acetyl-CoA + 3 Malonyl-CoA (rxn48029)
- CoA + Pyruvate + 2 oxidized [2Fe-2S]-[ferredoxin] <=> CO2 + Acetyl-CoA + H+ + 2 reduced [2Fe-2S]-[ferredoxin] (rxn48781)
- Acetate + H+ + an acyl-CoA <=> Acetyl-CoA + a carboxylate (rxn48830)
- CoA + 3-oxooctanedioyl-CoA <=> Acetyl-CoA + Adipyl-CoA (rxn50935)
- CoA + 3-oxododecanedioyl-CoA <=> Acetyl-CoA + decanedioyl-CoA (rxn50939)
- CoA + 3-oxodecanedioyl-CoA <=> Acetyl-CoA + octanedioyl-CoA (rxn50943)
- CoA + 3-oxohexadecanedioyl-CoA <=> Acetyl-CoA + tetradecanedioyl-CoA (rxn51152)
- CoA + 3-oxotetradecanedioyl-CoA <=> Acetyl-CoA + dodecanedioyl-CoA (rxn51153)
- 3-hydroxy-3-(4-hydroxyphenyl)propanoyl-CoA <=> Acetyl-CoA + p-Hydroxybenzaldehyde (rxn51292)
- CoA + Pyruvate + 2 H+ + Oxidized flavodoxin <=> CO2 + Acetyl-CoA + Reduced flavodoxin (rxn51862)
- CoA + 3-dehydrocarnityl-CoA <=> Acetyl-CoA + N,N,N-trimethylglycyl-CoA (rxn52145)
- Acetoacetate => Acetyl-CoA + Triacetate (rxn57666)
- CoA + 25-acetylchaxamycin C => Acetyl-CoA + chaxamycin C (rxn58172)
- 22-hydroxy-3-oxochol-4-en-24-oyl-CoA <=> Acetyl-CoA + 3,23-dioxo-23,24-bisnorchol-4-ene (rxn59586)
- CoA => Acetyl-CoA + Propionyl-CoA (rxn60101)
- 4-hydroxy-1,17-dioxo-2,3-seco-androstan-3-oyl-CoA => Acetyl-CoA + 2,5-seco-3,4-dinorandrost-1,5,17-trione (rxn60347)
Consumed in:
- Acetyl-CoA + Formate <=> CoA + Pyruvate (rxn00157, EC 2.3.1.54)
- H2O + Acetyl-CoA => CoA + Acetate + H+ (rxn00170, EC 3.1.2.1)
- Phosphate + Acetyl-CoA <=> CoA + Acetylphosphate (rxn00173, EC 2.3.1.8)
- 2 Acetyl-CoA <=> CoA + Acetoacetyl-CoA (rxn00178, EC 2.3.1.9)
- Acetyl-CoA + L-Glutamate <=> CoA + H+ + N-Acetyl-L-glutamate (rxn00192, EC 2.3.1.1)
- Acetyl-CoA + Glycine <=> CoA + 2-Amino-acetoacetate (rxn00273, EC 2.3.1.29)
- Acetyl-CoA + Glycine <=> CoA + L-2-Amino-acetoacetate (rxn00274, EC 2.3.1.29)
- Acetyl-CoA + L-Alanine <=> CoA + 2-Amino-4-oxopentanoate (rxn00281, EC 2.3.1.-)
- Acetyl-CoA + L-Lysine <=> CoA + H+ + N6-Acetyl-L-lysine (rxn00316, EC 2.3.1.-)
- Acetyl-CoA + L-Aspartate <=> CoA + H+ + N-Acetyl-L-aspartate (rxn00344, EC 2.3.1.17)
- Acetyl-CoA + L-Serine <=> CoA + O-Acetyl-L-serine (rxn00423, EC 2.3.1.30)
- Acetyl-CoA + L-Phenylalanine <=> CoA + H+ + N-Acetyl-L-phenylalanine (rxn00492, EC 2.3.1.53)
- ATP + Acetyl-CoA + H2CO3 <=> ADP + Phosphate + H+ + Malonyl-CoA (rxn00533, EC 6.4.1.2)
- Acetyl-CoA + Malonate <=> Acetate + Malonyl-CoA (rxn00534, EC 2.8.3.3)
- Acetyl-CoA + Succinyl-CoA <=> CoA + 3-Oxoadipyl-CoA (rxn00598, EC 2.3.1.-, 2.3.1.16)
- Acetyl-CoA + Propionyl-CoA <=> CoA + 2-Methylacetoacetyl-CoA (rxn00676, EC 2.3.1.16, 2.3.1.9)
- Acetyl-CoA + Propionate <=> Acetate + Propionyl-CoA (rxn00677, EC 2.8.3.1)
- Acetyl-CoA + Choline <=> CoA + Acetylcholine (rxn00753, EC 2.3.1.6)
- Acetyl-CoA + L-Leucine <=> CoA + H+ + N-Acetyl-L-leucine (rxn00805, EC 2.3.1.66)
- Acetyl-CoA + Putrescine <=> CoA + H+ + N-Acetylputrescine (rxn00855, EC 2.3.1.57)
- Acetyl-CoA + L-Histidine <=> CoA + H+ + N-Acetyl-L-histidine (rxn00861, EC 2.3.1.33)
- Acetyl-CoA + Butyryl-CoA <=> CoA + 3-Oxohexanoyl-CoA (rxn00874, EC 2.3.1.16, 2.3.1.9)
- Acetyl-CoA + GLUM <=> CoA + H+ + N-Acetyl-D-glucosamine (rxn00895, EC 2.3.1.3)
- Acetyl-CoA + Citrate <=> Acetate + (3S)-Citryl-CoA (rxn00972, EC 2.8.3.10)
- Acetyl-CoA + Maltose <=> CoA + Acetyl-maltose (rxn01133, EC 2.3.1.79)
- Acetyl-CoA + L-Homoserine => CoA + O-Acetyl-L-homoserine (rxn01303, EC 2.3.1.31)
- Acetyl-CoA + Neu5Ac <=> CoA + N-Acetyl-4-O-acetylneuraminate (rxn01318, EC 2.3.1.44)
- Acetyl-CoA + Neu5Ac <=> CoA + N-Acetyl-7-O-acetylneuraminate (rxn01319, EC 2.3.1.45)
- Acetyl-CoA + Neu5Ac <=> CoA + N-Acetyl-9-O-acetylneuraminate (rxn01320, EC 2.3.1.45)
- Acetyl-CoA + Bekanamycin <=> CoA + H+ + N6'-Acetylkanamycin-B (rxn01379, EC 2.3.1.82)
- H2O + Acetyl-CoA + Acetoacetyl-CoA => CoA + H+ + HMG-CoA (rxn01454, EC 2.3.3.10, 4.1.3.5)
- Acetyl-CoA + D-Glucosamine phosphate <=> CoA + H+ + N-Acetyl-D-glucosamine 6-phosphate (rxn01483, EC 2.3.1.4)
- Acetyl-CoA + Histamine <=> CoA + 2 H+ + 4-(beta-Acetylaminoethyl)imidazole (rxn01551, EC 2.3.1.-)
- Acetyl-CoA + Aniline <=> CoA + N-Acetylarylamine (rxn01719, EC 2.3.1.5)
- Acetyl-CoA + Carnitine <=> CoA + O-Acetylcarnitine (rxn01726, EC 2.3.1.7)
- Acetyl-CoA + D-Tryptophan <=> CoA + H+ + N-Acetyl-D-tryptophan (rxn01797, EC 2.3.1.34)
- Acetyl-CoA + Dihydrolipoamide <=> CoA + S-Acetyldihydrolipoamide (rxn01871, EC 2.3.1.12)
- Acetyl-CoA + Cortisol <=> CoA + Cortell (rxn02036, EC 2.3.1.27)
- Acetyl-CoA + Serotonin <=> CoA + H+ + N-Acetylserotonin (rxn02084, EC 2.3.1.87)
- Acetyl-CoA + Citramalate <=> Acetate + L-Citramalyl-CoA (rxn02120, EC 2.8.3.11)
- Acetyl-CoA + Gentamicin C1a <=> CoA + H+ + N2'-Acetylgentamicin C1a (rxn02191, EC 2.3.1.59)
- Acetyl-CoA + Chloramphenicol <=> CoA + Chloramphenicol 3-acetate (rxn02199, EC 2.3.1.28)
- Acetyl-CoA + S-Citramalate <=> Acetate + L-Citramalyl-CoA (rxn02257, EC 2.8.3.11)
- Acetyl-CoA + N6-Hydroxy-L-lysine <=> CoA + N6-Acetyl-N6-hydroxylysine (rxn02266, EC 2.3.1.102)
- Acetyl-CoA + Deacetylvindoline <=> CoA + Vindoline (rxn02311, EC 2.3.1.107)
- Acetyl-CoA + 1-Alkyl-sn-glycero-3-phosphocholine <=> CoA + 2-Acetyl-1-alkyl-sn-glycero-3-phosphocholine (rxn02462, EC 2.3.1.67)
- Acetyl-CoA + Imidazole <=> CoA + H+ + N-Acetylimidazole (rxn02585, EC 2.3.1.2)
- Acetyl-CoA + Cysteamine <=> CoA + S-Acetylthioethanolamine (rxn02607, EC 2.3.1.11)
- Acetyl-CoA + Octanoyl-CoA <=> CoA + 3-Oxodecanoyl-CoA (rxn02680, EC 2.3.1.16)
- Acetyl-CoA + Glutaconic acid <=> Acetate + Glutaconyl-1-CoA (rxn02740, EC 2.8.3.12)
- Acetyl-CoA + D-Phenylalanine <=> CoA + H+ + N-Acetyl-D-phenylalanine (rxn02754, EC 2.3.1.36)
- Acetyl-CoA + Myristoyl-CoA <=> CoA + 3-Oxopalmitoyl-CoA (rxn02804, EC 2.3.1.155, 2.3.1.16)
- Acetyl-CoA + 2-Hydroxyglutarate <=> Acetate + 2-Hydroxyglutaryl-CoA (rxn02810, EC 2.8.3.12)
- Acetyl-CoA + N-Hydroxyarylamine <=> CoA + N-Acetoxyarylamine (rxn02825, EC 2.3.1.118)
- Acetyl-CoA + 5-Hydroxypentanoate <=> Acetate + 5-Hydroxypentanoyl-CoA (rxn02848, EC 2.8.3.14)
- H2O + Acetyl-CoA + tetrahydrodipicolinate <=> CoA + L-2-Acetamido-6-oxopimelate (rxn03030, EC 2.3.1.89)
- Acetyl-CoA + Salutaridinol <=> CoA + Salutaridinol acetate (rxn03231, EC 2.3.1.150)
- Acetyl-CoA + Decanoyl-CoA <=> CoA + 3-Oxododecanoyl-CoA (rxn03243, EC 2.3.1.16)
- Acetyl-CoA + Hexanoyl-CoA <=> CoA + 3-Oxooctanoyl-CoA (rxn03248, EC 2.3.1.16)
- H2O + Acetyl-CoA + 2-Oxovalerate <=> CoA + H+ + 2-Propylmalate (rxn03432, EC 4.1.3.-)
- 2 NADPH + Acetyl-CoA + 2 H+ + Malonyl-CoA <=> 2 NADP + 2 CoA + CO2 + Higher fatty acid (rxn03515, EC 2.3.1.85)
- Acetyl-CoA + D-Glucosamine1-phosphate <=> CoA + H+ + N-Acetyl-D-glucosamine1-phosphate (rxn03638, EC 2.3.1.157)
- Acetyl-CoA + 4-Hydroxybutanoate <=> Acetate + 4-Hydroxybutyryl-CoA (rxn03641, EC 2.8.3.-)
- Acetyl-CoA + Acrylate <=> Acetate + Acrylyl-CoA (rxn03799, EC 2.8.3.12)
- Acetyl-CoA + N6,N6,O-Trimethylpuromycin-5'-phosphate <=> CoA + H+ + N-Acetyl-N6,N6,O-tridemethylpuromycin-5'-phosphate (rxn03942, EC 2.3.-.-)
- Acetyl-CoA + Minovincinine <=> CoA + Echitovenine (rxn04101)
- Acetyl-CoA + 16-Epivellosimine <=> CoA + Vinorine (rxn04106, EC 2.3.1.160)
- Acetyl-CoA + Taxa-4(20),11(12)-dien-5alpha-ol <=> CoA + Taxa-4(20),11(12)-dien-5alpha-yl acetate (rxn04180, EC 2.3.1.162)
- Acetyl-CoA + 10-Deacetylbaccatin III <=> CoA + Baccatin III (rxn04184, EC 2.3.1.167)
- Acetyl-CoA + 6 Methylmalonyl-CoA <=> 7 CoA + 6 CO2 + 8,8a-Deoxyoleandolide (rxn04314)
- Acetyl-CoA + 2 H+ + 2 Malonyl-CoA <=> 3 CoA + 2 CO2 + Triacetate lactone (rxn04368)
- Acetyl-CoA + L-2,4-Diaminobutyrate <=> CoA + H+ + N-gamma-Acetyldiaminobutyrate (rxn04787, EC 2.3.1.178)
- Acetyl-CoA + 10-Desacetyltaxuyunnanin C <=> CoA + Taxuyunnanin C (rxn05018, EC 2.3.1.163)
- H2O + Pyruvate + Acetyl-CoA => CoA + H+ + D-Citramalate (rxn05109, EC 2.3.1.182)
- 14 NADPH + Acetyl-CoA + 20 H+ + 7 Malonyl-CoA => 6 H2O + 14 NADP + 8 CoA + 7 CO2 + Palmitate (rxn05291)
- Acetyl-CoA + carboxybiotin <=> Malonyl-CoA + BIOT (rxn05321)
- Acetyl-CoA + ACP <=> CoA + Acetyl-ACP (rxn05349, EC 2.3.1.179, 2.3.1.180)
- 12 NADPH + Acetyl-CoA + 17 H+ + 6 Malonyl-CoA => 5 H2O + 12 NADP + 7 CoA + 6 CO2 + Myristic acid (rxn05744)
- Acetyl-CoA + Peptide <=> CoA + H+ + Nalpha-Acetylpeptide (rxn05792, EC 2.3.1.88)
- Acetyl-CoA + Acyl-CoA <=> CoA + 3-Oxoacyl-CoA (rxn05831, EC 2.3.1.16)
- Acetyl-CoA + Alcohol <=> CoA + Acetic ester (rxn05875, EC 2.3.1.84)
- CO2 + Acetyl-CoA + H+ + Reducedferredoxin <=> CoA + Pyruvate + Oxidizedferredoxin (rxn05938, EC 1.2.7.1)
- Acetyl-CoA + D-Amino acid <=> CoA + H+ + N-Acetyl-D-amino acid (rxn06124, EC 2.3.1.36)
- Acetyl-CoA + beta-D-Galactoside <=> CoA + 6-Acetyl-beta-D-galactoside (rxn06190, EC 2.3.1.18)
- Acetyl-CoA + Monoterpenol <=> CoA + Monoterpenol acetate ester (rxn06296, EC 2.3.1.69)
- Acetyl-CoA + 1-Alkyl-sn-glycero-3-phosphate <=> CoA + 2-Acetyl-1-alkyl-sn-glycero-3-phosphate (rxn06386, EC 2.3.1.105)
- Acetyl-CoA + Histone <=> CoA + Acetylhistone (rxn06410, EC 2.3.1.48)
- Acetyl-CoA + 2-Arylethylamine <=> CoA + H+ + N-Acetyl-2-arylethylamine (rxn06476, EC 2.3.1.87)
- Acetyl-CoA + Gentamicin C <=> CoA + H+ + N3'-Acetylgentamicin C (rxn06478, EC 2.3.1.60, 2.3.1.81)
- Acetyl-CoA + Lauroyl-CoA <=> CoA + 3-Oxotetradecanoyl-CoA (rxn06510, EC 2.3.1.16)
- Acetyl-CoA + Alkane-alpha,omega-diamine <=> CoA + N-Acetyldiamine (rxn06523, EC 2.3.1.57)
- Acetyl-CoA + alpha-Tubulin L-lysine <=> CoA + H+ + alpha-Tubulin N6-acetyl-L-lysine (rxn06616, EC 2.3.1.108)
- Acetyl-CoA + R-S-Alanine <=> CoA + H+ + Mercapturic acid (rxn06626, EC 2.3.1.80)
- Acetyl-CoA + Ribosomal-protein L-alanine <=> CoA + H+ + Ribosomal-protein N-acetyl-L-alanine (rxn06649, EC 2.3.1.128)
- Acetyl-CoA + 2-Deoxystreptamine antibiotic <=> CoA + H+ + N3'-Acetyl-2-deoxystreptamine antibiotic (rxn06660, EC 2.3.1.81)
- Acetyl-CoA + Carboxybiotin-carboxyl-carrier protein <=> Malonyl-CoA + Holo-[carboxylase] (rxn06673, EC 6.4.1.2)
- Acetyl-CoA + Heparan sulfate alpha-D-glucosaminide <=> CoA + H+ + Heparan sulfate N-acetyl-alpha-D-glucosaminide (rxn06699, EC 2.3.1.78)
- Acetyl-CoA + alpha-2,8-Linked polymer of sialic acid <=> CoA + Polysialic acid acetylated at O-7 (rxn06707, EC 2.3.1.136)
- Acetyl-CoA + R-S-Alanine <=> CoA + H+ + Mercapturonate (rxn06824, EC 2.3.1.80)
- Acetyl-CoA + 2-Oxovalerate => CoA + 2-Propylmalate (rxn06844)
- Acetyl-CoA + Corrinoid <=> CO2 + Methylcorrinoid (rxn06847, EC 1.2.99.2)
- NADPH [inside] + Acetyl-CoA [outside] + H+ [inside] + Malonyl-CoA [inside] <=> NADP [inside] + CoA [inside] + CO2 [inside] + Higher fatty acid [outside] (rxn06876, EC 2.3.1.85)
- NADH [inside] + NADPH [inside] + Acetyl-CoA [outside] + H+ [inside] + Malonyl-CoA [inside] <=> NAD [inside] + NADP [inside] + CoA [outside] + CO2 [inside] + Long-chain acyl-CoA [outside] (rxn06878, EC 2.3.1.86)
- Acetyl-CoA + 7 Malonyl-CoA <=> 7 CoA + 7 CO2 + 3,5,7,9,11,13,15-Heptaoxo-hexadecanoyl-[acp] (rxn07125, EC 2.3.1.-)
- Acetyl-CoA + 9 Malonyl-CoA <=> 9 CoA + 9 CO2 + 3,5,7,9,11,13,15,17,19-Nonaoxo-eicosanoyl-[acp] (rxn07133, EC 2.3.1.-)
- Acetyl-CoA + alpha-2,8-Linked polymer of sialic acid <=> CoA + Polysialic acid acetylated at O-9 (rxn07216, EC 2.3.1.136)
- 11 NADPH + S-Adenosyl-L-methionine + Acetyl-CoA + 18 H+ + 8 Malonyl-CoA => 6 H2O + 11 NADP + 9 CoA + 8 CO2 + S-Adenosyl-homocysteine + Dihydromonacolin L (rxn07217, EC 2.3.1.161)
- NADPH + Acetyl-CoA + 3 H+ + 3 Malonyl-CoA => H2O + NADP + 4 CoA + 3 CO2 + 6-Methylsalicylate (rxn07218, EC 2.3.1.165)
- Acetyl-CoA + 3-Hydroxy-5-oxohexanoate <=> Acetate + 3-Hydroxy-5-oxohexanoyl-CoA (rxn07623, EC 2.8.3.-, 2.8.3.8)
- Acetyl-CoA + OPC6-CoA <=> CoA + 3-Oxo-OPC8-CoA (rxn07681, EC 2.3.1.16)
- Acetyl-CoA + OPC4-CoA <=> CoA + 3-Oxo-OPC6-CoA (rxn07685, EC 2.3.1.16)
- Acetyl-CoA + (+)-7-Isojasmonic acid CoA <=> CoA + 3-Oxo-OPC4-CoA (rxn07689, EC 2.3.1.16)
- Acetyl-CoA + (4Z,7Z,10Z,13Z,16Z,19Z)-Docosahexaenoyl-CoA <=> CoA + (6Z,9Z,12Z,15Z,18Z,21Z)-3-Oxotetracosahexa-6,9,12,15,18,21-enoyl-CoA (rxn07727, EC 2.3.1.16)
- Acetyl-CoA + (4Z,7Z,10Z,13Z,16Z)-Docosapentaenoyl-CoA <=> CoA + (6Z,9Z,12Z,15Z,18Z)-3-Oxotetracosapenta-6,9,12,15,18-enoyl-CoA (rxn07743, EC 2.3.1.16)
- Acetyl-CoA + 2,4-Diamino-6-nitrotoluene <=> CoA + 4-Acetamido-2-amino-6-nitrotoluene (rxn07826, EC 2.3.1.5)
- Acetyl-CoA + Anthranilate <=> CoA + N-Acetylanthranilate (rxn08034, EC 2.3.1.118)
- Acetyl-CoA + D-Glucose <=> CoA + 6-Acetyl-D-glucose (rxn08607, EC 2.3.1.79)
- Acetyl-CoA + Hexanoate <=> Acetate + Hexanoyl-CoA (rxn08733, EC 2.8.3.8)
- Acetyl-CoA + Malonyl-acyl-carrierprotein- <=> CoA + CO2 + Acetoacetyl-ACP (rxn08766, EC 2.3.1.180)
- Acetyl-CoA + rhamanosyl-N-acetylglucosamyl-undecaprenyl diphosphate <=> CoA + O-acetyl-rhamanosyl-N-acetylglucosamyl-undecaprenyl diphosphate (rxn09025)
- Acetyl-CoA + Spermidine <=> CoA + H+ + N1-Acetylspermidine (rxn09264, EC 2.3.1.57)
- Acetyl-CoA + Spermidine <=> CoA + H+ + N8-Acetylspermidine (rxn09265, EC 2.3.1.57)
- Acetyl-CoA + dTDP-4-amino-4,6-dideoxy-D-glucose <=> CoA + H+ + dTDP-4-acetamido-4,6-dideoxy-D-galactose (rxn09289)
- 6 NADPH + Acetyl-CoA + 8 H+ + 3 Malonyl-CoA => 2 H2O + 6 NADP + 4 CoA + 3 CO2 + octanoate (rxn09420)
- 6 NADPH + Acetyl-CoA + 9 H+ + 3 Malonyl-CoA => 3 H2O + 6 NADP + 3 CoA + 3 CO2 + Octanoyl-CoA (rxn09421)
- Acetyl-CoA + Spermine <=> CoA + H+ + N1-Acetylspermine (rxn09880, EC 2.3.1.57)
- 2 Acetyl-CoA + Spermine <=> 2 CoA + 2 H+ + N1,N12-Diacetylspermine (rxn09949, EC 2.3.1.57)
- 16 NADPH + Acetyl-CoA + 23 H+ + 8 Malonyl-CoA => 7 H2O + 16 NADP + 9 CoA + 8 CO2 + ocdca (rxn10029)
- 15 NADPH + Acetyl-CoA + 22 H+ + 8 Malonyl-CoA <=> 7 H2O + 15 NADP + 9 CoA + 8 CO2 + octadecenoate (rxn10030)
- 13 NADPH + Acetyl-CoA + 19 H+ + 7 Malonyl-CoA <=> 6 H2O + 13 NADP + 8 CoA + 7 CO2 + hexadecenoate (rxn10036)
- 7 NADH + PPi + AMP + 8 Acetyl-CoA + 7 H+ + 7 FADH2 => 7 H2O + ATP + 7 NAD + 8 CoA + 7 FAD + Palmitate (rxn10104)
- 8 NADH + PPi + AMP + 9 Acetyl-CoA + 8 H+ + 8 FADH2 => 8 H2O + ATP + 8 NAD + 9 CoA + 8 FAD + ocdca (rxn10106)
- 2 NADH + Acetyl-CoA + 2 H+ <=> 2 NAD + CoA + Ethanol (rxn10139)
- H2O + Acetyl-CoA + 2-oxohexanedioic acid <=> CoA + H+ + (R)-(homo)2citrate (rxn10433)
- Acetyl-CoA + 2-Oxoglutarate <=> CoA + H+ + trans-homoaconitate (rxn10434, EC 4.1.3.-)
- H2O + Acetyl-CoA + 2-oxoheptanedioic acid <=> CoA + H+ + (R)-(homo)3citrate (rxn10435)
- H2O + Acetyl-CoA + 2-oxooctanedioic acid <=> Glycerate + Pimeloyl-CoA (rxn10436)
- Acetyl-CoA + L-beta-Lysine <=> CoA + H+ + N-epsilon-acetyl-beta-lysine (rxn10445)
- H2O + Acetyl-CoA + 2 ferredoxin (oxidized) 2[4Fe-4S] + tetrahydrosarcinapterin <=> CoA + CO2 + 2 H+ + 2 ferredoxin (reduced) 2[4Fe-4S] + N5-methyl-tetrahydrosarcinapterin (rxn10478)
- Acetyl-CoA + cys-1D-myo-inositol 2-deoxy-D-glucopyranoside <=> CoA + H+ + mycothiol (reduced) (rxn10796)
- 18 NADPH + Acetyl-CoA + 26 H+ + 9 Malonyl-CoA <=> 8 H2O + 18 NADP + 10 CoA + 9 CO2 + Fatty Acid (C20:0) (rxn10864)
- Acetyl-CoA + tetrahydrodipicolinate <=> CoA + N-acetyl-L-2-amino-6-oxopimelase (rxn11047)